N(7)-methylguanine-tRNA biosynthesis in Clostridium botulinum (strain Loch Maree / Type A3)

Class: tRNA modification

Member: tRNA (guanine-N(7)-)-methyltransferase, gene trmB (CLK_3710), UniProt B1KV69, EC 2.1.1.33
  guanosine(46) in tRNA + S-adenosyl-L-methionine = N(7)-methylguanosine(46) in tRNA + S-adenosyl-L-homocysteine [RHEA:42708]
  Evidence for the pathway: by sequence model
